Class: protein

Members:
cryptochrome circadian regulator 1: CRY1 (cryptochrome circadian regulator 1)

Target family: Circadian clock proteins